Drug: G-Strophanthin (JAN)
KEGG drug D00112
Also called: Ouabain octahydrate

Properties
  Formula: C29H44O12. 8H2O
  Exact mass: 728.3678
  Mol weight: 728.77
  Source: Strophanthus gratus

Efficacy
  Cardiotonic

Targets
  ATP1A

Pathways of the targets
  Cardiac muscle contraction (hsa04260)
  Adrenergic signaling in cardiomyocytes (hsa04261)

Class
  Cardiovascular agent
  DG01703  Cardiotonic
  DG01698  Cardiac glycoside
  DG01743  Strophantus glycoside

Classification
  Anatomical Therapeutic Chemical (ATC) classification > C CARDIOVASCULAR SYSTEM > C01 CARDIAC THERAPY > C01A CARDIAC GLYCOSIDES > C01AC Strophanthus glycosides > C01AC01 G-strophanthin
  Drug groups > Cardiovascular agent > DG01703  Cardiotonic > DG01698  Cardiac glycoside > DG01743  Strophantus glycoside
  Target-based classification of drugs > Enzymes > Hydrolases (EC3) > ATPase > ATP1A

Comment
  Cardiotonic glycosides
  ATC code: C01AC01

Cross-references
  CAS: 11018-89-6
  PubChem: 7847180
  LigandBox: D00112
